Organism: Pseudomonas aeruginosa PAO1
Source: PAMDB

Proteins
3-ketoacyl-CoA thiolase (fadA, PA3013); 4-aminobutyrate aminotransferase (gabT, PA0266); Acetyl-CoA acetyltransferase (atoB, PA2001); Branched-chain-amino-acid aminotransferase (ilvE, PA5013); Fatty acid oxidation complex subunit alpha (fadB, PA3014)

Metabolites
(S)-3-Hydroxyisobutyryl-CoA; (S)-Methylmalonic acid semialdehyde; (S)-b-aminoisobutyric acid; 2-Keto-3-methyl-valerate; 2-Methylacetoacetyl-CoA; 3-Hydroxyisovaleryl-CoA; 3-Methyl-2-oxovaleric acid; 3-Methylcrotonyl-CoA; Acetoacetyl-CoA; Acetyl-CoA; Butyryl-CoA; Coenzyme A; Hydrogen ion; Ketoleucine; L-Glutamate; L-Isoleucine; L-Leucine; L-Valine; Methacrylyl-CoA; NAD; NADH; Propionyl-CoA; Succinic acid semialdehyde; Succinyl-CoA; Thiamine pyrophosphate; Tiglyl-CoA; Water; a-Ketoisovaleric acid; alpha-Ketoglutarate; alpha-Ketoisovaleric acid; gamma-Aminobutyric acid

Reactions of these enzymes among the pathway's metabolites
1. Acetoacetyl-CoA + Coenzyme A => Acetyl-CoA + Succinyl-CoA; enzyme: 3-ketoacyl-CoA thiolase (fadA)

Pathway: Valine, leucine and isoleucine degradation (pae00280)